Caption: Wzx/Wzy-dependent pathways for EPS biosynthesis (A) and synthesis of an unknown polysaccharide (B). See Discussion for details. Cyto, cytoplasm; Peri, periplasm.
Paper: Characterization of the Exopolysaccharide Biosynthesis Pathway in Myxococcus xanthus. María Pérez-Burgos, et al. J Bacteriol. 2020 Oct;202(19):e00335-20. PMC7484181, F9
Pathway figure: Wzx/Wzy-dependent pathways for EPS biosynthesis (A) and synthesis of an unknown polysaccharide (B)
